Target: TRAF2+TRAF3
Organism: Homo sapiens
Identifier: complex of Q12933_Q13114

Regulation collected from pathway and interaction resources:
- Signalling regulators without a cited paper, each activates TRAF2+TRAF3: CD40 [KEGG-MEDICUS]

Intercellular roles and location: extracellular, intracellular, plasma membrane transmembrane, receptor